The DUF3187 Putative Porin (DUF3187) Family (TC 9.B.170)
========================================================

Transporter Classification Database family. Class 9: Incompletely Characterized Transport Systems; subclass 9.B: Putative transport proteins. Superfamily: Outer Membrane Pore-forming Protein I (OMPP-I) Superfamily.

The DUF3187 family consists of proteins mostly from Proteobacteria but also from other bacteria. They are about 260 - 350 aas and usually have 10 - 14 putative β-strands. They show sequence similarity with members of the Outer Membrane Pore-forming Protein (OMPP-I) Superfamily I, they may be homologous only to the OmpA peptidoglycan-binding domain, and not in the putative porin domain.